Candidate Homo sapiens genes, from OCR of the figure and alias matching: PHGDH, PSAT1, PSPH, SHMT1, SHMT2

Caption: Overview of serine/glycine biosynthesis pathway activation in cancer. Serine/glycine biosynthesis pathway branches from the glycolysis, in which the intermediate 3P-glycerate is converted into serine and glycine after a chain of consecutive enzymatic reactions controlled by PHGDH, PSAT, PSPH, and SHMT1/2 enzymes. Cancer cells are characterized by activation of de novo serine/glycine biosynthesis to meet their high biosynthetic and energetic requirements. Activation of de novo serine/glycine biosynthesis and one-carbon (1C) metabolism promote purine and pyrimidine synthesis and supports lipid metabolism, as well as produces reductive equivalents to control redox homeostasis and α-ketoglutarate and S-adenosyl methionine (SAM) to regulate DNA and histone methylation. This representation shows the reduction of glutathione disulfide (GSSC) to glutathione (GSH), which is a tripeptide thiol antioxidant, composed of glycine, cysteine, and glutamic acid, and one of the main regulators of reactive oxygen species (ROS).
Paper: Linking Serine/Glycine Metabolism to Radiotherapy Resistance. Anaís Sánchez-Castillo, et al. Cancers (Basel). 2021 Mar;13(6):1191. PMC8002185, F1
Pathway figure: Serine/glycine biosynthesis pathway activation in cancer
